A compound

Properties
* Formula: C5H6OSR2

Reactions
* Long-chain (3R)-3-hydroxyacyl-[acyl-carrier protein] <=> this compound + H2O (R13260, EC 4.2.1.-)
* Long-chain acyl-[acyl-carrier protein] + NAD+ <=> this compound + NADH + H+ (R13261, EC 1.3.1.118)

Pathways
* Mycolic acid biosynthesis (map00074)
* Metabolic pathways (map01100)
* Biosynthesis of secondary metabolites (map01110)

Modules
* Meromycolic acid biosynthesis, initiation and elongation FAS II (KasA) (M00885)
* Meromycolic acid biosynthesis, initiation and elongation FAS II (KasA and KasB) (M00886)

The compound described above: Long-chain trans-2-enoyl-[acyl-carrier protein]
KEGG compound C22860
Also called: Long-chain trans-2-enoyl-[acp]

Comment
* Generic compound in reaction hierarchy
* S-R = acyl-carrier protein

Cross-references
* PubChem: 497620212
